Reaction: adenosine 3',5'-bisphosphate (MNXM1103458) + Digalactosylceramidesulfate (MNXM1104623) = Digalactosylceramide (MNXM1104229) + 3'-phosphoadenylyl sulfate (MNXM1104555)
Not balanced or not checked.
Compounds:
- adenosine 3',5'-bisphosphate (MNXM1103458; chebi:58343), C10H11N5O10P2, charge -4, SMILES NC1=NC=NC2=C1N=CN2[C@@H]1O[C@H](COP(=O)([O-])[O-])[C@@H](OP(=O)([O-])[O-])[C@H]1O
- Digalactosylceramidesulfate (MNXM1104623; biggM:digalsgalside_hs), C31H55NO16S*, charge -1, SMILES [*]C(=O)N[C@@H](CO[C@@H]1O[C@H](CO)[C@H](O[C@H]2O[C@H](CO)[C@H](O)[C@H](OS(=O)(=O)[O-])[C@H]2O)[C@H](O)[C@H]1O)[C@H](O)/C=C/CCCCCCCCCCCCC
- Digalactosylceramide (MNXM1104229; biggM:digalside_hs), C31H56NO13*, charge 0, SMILES [*]C(=O)N[C@@H](CO[C@@H]1O[C@H](CO)[C@H](O[C@H]2O[C@H](CO)[C@H](O)[C@H](O)[C@H]2O)[C@H](O)[C@H]1O)[C@H](O)/C=C/CCCCCCCCCCCCC
- 3'-phosphoadenylyl sulfate (MNXM1104555; chebi:58339), C10H11N5O13P2S, charge -4, SMILES NC1=NC=NC2=C1N=CN2[C@@H]1O[C@H](COP(=O)([O-])OS(=O)(=O)[O-])[C@@H](OP(=O)([O-])[O-])[C@H]1O

The same reaction in each source database:
- BiGG: H+ + Digalactosylceramidesulfate + Adenosine 3',5'-bisphosphate = Digalactosylceramide + 3'-Phosphoadenylyl sulfate

Names: Galactosylceramide sulfotransferase; galactosylceramide sulfotransferase
EC numbers: 2.8.2.11 (galactosylceramide sulfotransferase)
Source identifiers: BiGG GAL3ST12
MetaNetX MNXR190275
